# 2,5-diamino-6-(5-phospho-D-ribosylamino)pyrimidin-4(3H)-one cyclohydrolase
KEGG reaction R11072

## Equation
2,5-Diamino-6-(5-phospho-D-ribosylamino)pyrimidin-4(3H)-one <=> Dihydroneopterin phosphate + H2O

## Compounds
- H2O (C00001, H2O)
- 2,5-Diamino-6-(5-phospho-D-ribosylamino)pyrimidin-4(3H)-one (C01304, C9H16N5O8P)
- Dihydroneopterin phosphate (C05925, C9H14N5O7P)

## Substrate-product pairs
- 2,5-Diamino-6-(5-phospho-D-ribosylamino)pyrimidin-4(3H)-one / Dihydroneopterin phosphate (RC03343)

## Pathways
- Folate biosynthesis (map00790)
- Metabolic pathways (map01100)
- Biosynthesis of cofactors (map01240)

## Modules
- Tetrahydrofolate biosynthesis, mediated by ribA and trpF, GTP => THF (M00840)

## Enzymes
- 2,5-diamino-6-(5-phospho-D-ribosylamino)pyrimidin-4(3H)-one isomerase/dehydratase (EC 4.2.1.160)

## Orthologs
- 2,5-diamino-6-(5-phospho-D-ribosylamino)pyrimidin-4(3H)-one isomerase/dehydratase (trpF, K22100)

## Cross-references
- RHEA: 45139
